Organism: Mus musculus
Source: CORUM
Cell line: muscle
Purification: chromatography technologies
Reference: PMID 10767327

Subunits (5):
- Sgca (sarcoglycan, alpha (dystrophin-associated glycoprotein)): Alpha-sarcoglycan
- Sgcb (sarcoglycan, beta (dystrophin-associated glycoprotein)): Beta-sarcoglycan
- Sgcd (sarcoglycan, delta (dystrophin-associated glycoprotein)): Delta-sarcoglycan
- Sgcg (sarcoglycan, gamma (dystrophin-associated glycoprotein)): Gamma-sarcoglycan
- Sspn (sarcospan): Sarcospan

Complex: Sarcoglycan-sarcospan-complex SG-SPN
Functions: muscle contraction; muscle organ development; plasma membrane
Disease: Sarcoglycan complex (SGC) is involved in muscular dystrophy and cardiomyopathy (PMID:15117830).
